microRNA: rno-miR-455-5p
Species: Rattus norvegicus
Database: miRTarBase
Content: experimentally tested microRNA to target interactions; genes are those of the organism named

Repressed targets with strong evidence (1):
- Scarb1 (scavenger receptor class B, member 1): Luciferase reporter assay (site TGTCCACACGGCACATAGTGTG, TGTCCACACGGTCTATAGTGTG); PMID 23045399
